EC 4.3.2.2, adenylosuccinate lyase (SABIO-RK enzyme)
Other names: N6-(1,2-dicarboxyethyl)AMP AMP-lyase (fumarate-forming); adenylosuccinase; succino AMP-lyase; 6-N-(1,2-dicarboxyethyl)AMP AMP-lyase; 6-N-(1,2-dicarboxyethyl)AMP AMP-lyase (fumarate-forming)
Class: Lyases > Carbon-nitrogen lyases > Amidine-lyases

Reactions measured:
- 1-(5'-Phosphoribosyl)-5-amino-4-(N-succinocarboxamide)-imidazole <-> 1-(5'-Phosphoribosyl)-5-amino-4-imidazolecarboxamide + Fumarate
- N6-(1,2-Dicarboxyethyl)-AMP <-> AMP + Fumarate